HDAC10 (histone deacetylase 10)
Signalling relations curated in SPIKE. Organism: Homo sapiens.

Member of: HDACs (family)
Downstream: HDAC10 inhibits (-) TRIM28 by deacetylation [Lai 2010, PMID 20032463]
Interacts with: TRIM28 [PMID 20032463]; NCOR2 (Y2H) [PMID 17145710]; HDAC3 (Y2H) [PMID 17145710]; HDAC2 (Y2H) [PMID 17145710]